Organism: Homo sapiens

Complexes listed under this subunit:
- Testosterone_byAKR1D1: [this subunit] x2 [CellChatDB, CellPhoneDB, PDB; PDB:3cot, PDB:3bv7, PDB:3dop, PDB:3cav, PDB:3uzz, PDB:3cmf, PDB:3uzy, PDB:3uzx]

Subunit: AKR1D1